A compound

## Properties
Formula: C7H14O5
Exact mass: 178.0841
Mol weight: 178.18

## Classification
Nucleotide sugars [br08020.html] > Monosaccharides vs nucleotides

Name of this compound: L-Acofriose
KEGG compound C22243
Also called: 3-O-Methyl-L-rhamnose

## Cross-references
PubChem: 405226434
PDB-CCD: MRP[PDBj]
